Organism: Pyrobaculum arsenaticum (strain DSM 13514 / JCM 11321 / PZ6)

Member: Triosephosphate isomerase, gene tpiA (Pars_0622), UniProt A4WIJ6, EC 5.3.1.1
  D-glyceraldehyde 3-phosphate = dihydroxyacetone phosphate [RHEA:18585]
  Location: Cytoplasm
  Function: Involved in the gluconeogenesis. Catalyzes stereospecifically the conversion of dihydroxyacetone phosphate (DHAP) to D-glyceraldehyde-3-phosphate (G3P).
  Evidence for the pathway: by sequence model

Pathway: gluconeogenesis (carbohydrate biosynthesis) in Pyrobaculum arsenaticum (strain DSM 13514 / JCM 11321 / PZ6).
